Organism: Clostridium cylindrosporum

Member: Formate--tetrahydrofolate ligase, gene fhs, UniProt Q07064, EC 6.3.4.3
  (6S)-5,6,7,8-tetrahydrofolate + formate + ATP = (6R)-10-formyltetrahydrofolate + ADP + phosphate [RHEA:20221]
  Evidence for the pathway: by sequence model

Pathway: tetrahydrofolate interconversion (one-carbon metabolism) in Clostridium cylindrosporum.
